2-naphthol
Mus musculus, Comparative Toxicogenomics Database, MeSH C028405

Interactions in context:
- ABCC1 protein affects the sulfation of 2-naphthol (PMID 14742140)
- [2-naphthol binds to and results in increased activity of AHR protein] which results in increased expression of CYP1B1 mRNA (PMID 27837168)
- SULT4A1 protein results in increased metabolism of 2-naphthol (PMID 12039030)
